# marR regulon

Organism: Escherichia coli K-12 MG1655
Source: CoryneRegNet 7

Repressed targets (3):
Operon starting at b1530
  - marR (b1530), DNA-binding transcriptional repressor MarR: site ATTACTTGCCAGGGCAACTAAT and ATACTTGCCTGGGCAATATTAT, experimental (RegulonDB)
  - marA (b1531), DNA-binding transcriptional dual regulator MarA: experimental (RegulonDB)
  - marB (b1532), multiple antibiotic resistance protein MarB: experimental (RegulonDB)

Regulator gene: b1530, DNA-binding transcriptional repressor MarR
